Regulon: SO1703 regulon
Organism: Shewanella amazonensis SB2B
Source: RegPrecise 3
Regulator type: Transcription factor
Regulation mode: repressor
Size: 4 genes in 1 operons
Method: comparative genomics reconstruction; positions are relative to the first gene's start codon
Biological process: Multidrug resistance
Regulator family: TetR
Regulator locus tag: Sama_3590
Regulog: SO1703 - Shewanellaceae

Regulated operons:
- SO1703-SO1705-SO1706-SO1707. Site: TGTTCATCAAGAGAGGAATT at -33 (score 5.8). Genes: SO1703 (Sama_3590): Transcriptional regulator, TetR family; SO1705 (Sama_3589): hypothetical HlyD family secretion protein; SO1706 (Sama_3588): ABC-type multidrug transport system, ATPase component; SO1707 (Sama_3587): ABC transporter, permease protein, putative.
